RHEA:65360: a 5'-end (N(2),N(2),N(7)-trimethyl 5'-triphosphoguanosine)-purine ribonucleoside in mRNA + H2O = a 5'-end phospho (purine-ribonucleoside) in mRNA + N(2),N(2),N(7)-trimethyl-GDP + 2 H(+)

Left side:
- a 5'-end (N(2),N(2),N(7)-trimethyl 5'-triphosphoguanosine)-purine ribonucleoside in mRNA: GENERIC:16783; reactive part a 5'-end (N(2),N(2),N(7)-trimethyl 5'-triphosphoguanosine)-purine ribonucleoside residue (CHEBI:156462)
- H2O [water]: CHEBI:15377; formula H2O, charge 0; SMILES O
Right side:
- a 5'-end phospho (purine-ribonucleoside) in mRNA: GENERIC:15697; reactive part a 5'-phospho-(purine-ribonucleoside) residue (CHEBI:144019)
- N(2),N(2),N(7)-trimethyl-GDP [N2,N2,N7-trimethylguanosine diphosphate (2−)]: CHEBI:156463; formula C13H19N5O11P2, charge -2; SMILES CN(C)c1nc2c(c(=O)[nH]1)[n+](C)cn2[C@@H]1O[C@H](COP(=O)([O-])OP(=O)([O-])[O-])[C@@H](O)[C@H]1O
- 2 x H(+) [hydron]: CHEBI:15378; formula H, charge 1; SMILES [H+]
Reaction SMILES (left to right): *O[C@H]1[C@@H](O)[C@H](*)O[C@@H]1COP(=O)([O-])OP(=O)([O-])OP(=O)([O-])OC[C@H]1O[C@@H](N2C=[N+](C)C3=C2N=C(N(C)C)NC3=O)[C@H](O)[C@@H]1O.[H]O[H]>>*O[C@H]1[C@@H](O)[C@H](*)O[C@@H]1COP(=O)([O-])[O-].CN(C)C1=NC2=C(C(=O)N1)[N+](C)=CN2[C@@H]1O[C@H](COP(=O)([O-])OP(=O)([O-])[O-])[C@@H](O)[C@H]1O.[H+].[H+]
Status: approved, chemically balanced.
Specific form of: a 5'-end (N(2),N(2),N(7)-trimethyl 5'-triphosphoguanosine)-ribonucleoside in mRNA + H2O = N(2),N(2),N(7)-trimethyl-GDP + a 5'-end phospho-ribonucleoside in mRNA + 2 H(+) (RHEA:67612)
General form of 2 reaction(s):
- a 5'-end (N(2),N(2),N(7)-trimethyl 5'-triphosphoguanosine)-guanosine in mRNA + H2O = a 5'-end phospho-guanosine in mRNA + N(2),N(2),N(7)-trimethyl-GDP + 2 H(+) (RHEA:65364)
- a 5'-end (N(2),N(2),N(7)-trimethyl 5'-triphosphoguanosine)-adenosine in mRNA + H2O = a 5'-end phospho-adenosine in mRNA + N(2),N(2),N(7)-trimethyl-GDP + 2 H(+) (RHEA:65368)

Literature: PMID:16199859
